MNXR206808: reaction in the MetaNetX namespace

Reaction: R total 2 position [side 1] = R total 2 position [side 2]
Mass and charge balanced. Transport between compartments.
Compounds:
- R total 2 position (MNXM1563867; vmhM:Rtotal2), CO2*, charge -1, SMILES [*]C(=O)[O-]

The same reaction in each source database:
- VMH RTOTAL2t: R total 2 position [extracellular] => R total 2 position [cytosol]
